Pathway figure: Autophagy signaling pathway in C
Paper: Death-associated protein kinase (DAPK) and signal transduction: fine-tuning of autophagy in Caenorhabditis elegans homeostasis. Chanhee Kang, et al. FEBS J. ;277(1):66. PMC2819343, F3

Caption: Schematic diagram of autophagy signaling pathway in C. elegans. Autophagy inducing- and inhibiting signaling pathway in C. elegans. Plain lines and dashed lines indicate known and possible regulatory pathways, respectively. See the main text for details.
